Reaction: 1,2-Diacyl-sn-glycerol(14:0/18:3(6Z,9Z,12Z)) + H2O = 1-acylglycerol (14:0) + (6Z,9Z,12Z)-octadecatrienoate
Not balanced or not checked.

The same reaction in each source database:
- BiGG: H+ + Gamma-linolenic acid + 1-acylglycerol (14:0) = H2O H2O + 1,2-Diacyl-sn-glycerol(14:0/18:3(6Z,9Z,12Z))

Names: Diacylglycerol acylhydrolase (14:0/18:3(6Z,9Z,12Z))

Source identifiers: BiGG DAGAH_MYRS_GLNA_c
MetaNetX MNXR155525
